pathway: Isoflavonoid biosynthesis

ModelSEED model template for Gram-negative bacteria, version 7. Each reaction is followed by the functional roles that bring it into a model.

NADP + Dihydrobiochanin A <=> NADPH + H+ + Biochanin A (rxn02119; conditional)
NADPH + O2 + H+ + Biochanin A => H2O + NADP + Dehydroferreirin (rxn04416; conditional)
NADP + 2'-Hydroxydihydrodaidzein <=> NADPH + H+ + 2'-Hydroxydaidzein (rxn02784; conditional)
NADPH + O2 + Liquiritigenin => H2O + NADP + 6,7,4'-Trihydroxyflavanone (rxn07525; conditional)
NADPH + O2 + H+ + 6,7,4'-Trihydroxyflavanone => H2O + NADP + 2,6,7,4'-Tetrahydroxyisoflavanone (rxn07529; conditional)
UDP-glucose + Glycitein <=> UDP + Glycitin (rxn07532; conditional)
Malonyl-CoA + Glycitin => CoA + Malonylglycitin (rxn07533; conditional)
2,7-Dihydroxy-4'-methoxyisoflavanone <=> H2O + Formononetin (rxn07537; conditional)
NADPH + O2 + H+ + Formononetin => H2O + NADP + Calycosin (rxn02156; conditional)
Daidzein <=> Anhydroglycinol (rxn07539; gapfilling)
S-Adenosyl-L-methionine + Daidzein <=> S-Adenosyl-homocysteine + H+ + Formononetin (rxn04419; conditional)
NADPH + O2 + H+ + Formononetin => H2O + NADP + 2'-Hydroformononetin (rxn04415; conditional)
NADPH + H+ + 2'-Hydroformononetin <=> NADP + Vestitone (rxn04417; conditional)
NADPH + H+ + 2'-Hydroxydihydrodaidzein <=> H2O + NADP + (6aR,11aR)-3,9-Dihydroxypterocarpan (rxn07542; conditional)
NADPH + O2 + H+ + (6aR,11aR)-3,9-Dihydroxypterocarpan => H2O + NADP + (-)-Glycinol (rxn02470; conditional)
DMAPP + (-)-Glycinol => PPi + H+ + Glyceocarpin (rxn05032; conditional)
NADPH + O2 + H+ + Glyceocarpin => 2 H2O + NADP + (-)-Glyceollin II (rxn04974; conditional)
7-Hydroxy-2',4',5'-trimethoxyisoflavone <=> 9-Demethylmunduserone (rxn07550; gapfilling)
UDP-glucose + (-)-Medicarpin <=> UDP + (-)-Medicocarpin (rxn07554; conditional)
Malonyl-CoA + (-)-Medicocarpin => CoA + Medicarpin 3-O-glucoside-6'-malonate (rxn07555; conditional)
NADPH + H+ + (+)-Sophorol <=> H2O + NADP + (+)-Maackiain (rxn07562; conditional)
NADPH + H+ + (-)-Sophorol <=> H2O + NADP + (-)-Maackiain (rxn07566; conditional)
UDP-glucose + (-)-Maackiain <=> UDP + Trifolirhizin (rxn07567; conditional)
Malonyl-CoA + Trifolirhizin => CoA + (-)-Maackiain-3-O-glucosyl-6''-O-malonate (rxn07568; conditional)
NADPH + O2 + H+ + Liquiritigenin => H2O + NADP + 2,7,4'-Trihydroxyisoflavanone (rxn07591; conditional)
2,7,4'-Trihydroxyisoflavanone <=> H2O + Daidzein (rxn05065; conditional)
NADPH + O2 + H+ + Daidzein => H2O + NADP + 2'-Hydroxydaidzein (rxn04458; conditional)
NADPH + O2 + H+ + Naringenin => H2O + NADP + 2-Hydroxy-2,3-dihydrogenistein (rxn07592; conditional)
2-Hydroxy-2,3-dihydrogenistein <=> H2O + Genistein (rxn04608; conditional)
S-Adenosyl-L-methionine + Genistein <=> S-Adenosyl-homocysteine + H+ + Biochanin A (rxn02098; conditional)
UDP-glucose + Biochanin A <=> UDP + Biochanin A-beta-D-glucoside (rxn04610; conditional)
Malonyl-CoA + Biochanin A-beta-D-glucoside => CoA + Biochanin A 7-O-(6-O-malonyl-beta-D-glucoside) (rxn04611; conditional)
UDP-glucose + Genistein <=> UDP + Genistin (rxn02099; conditional)
Malonyl-CoA + Genistin => CoA + Malonylgenistin (rxn07571; conditional)
NADPH + O2 + H+ + Genistein => H2O + NADP + 2'-Hydroxygenistein (rxn04459; conditional)
S-Adenosyl-L-methionine + Genistein <=> S-Adenosyl-homocysteine + H+ + Prunetin (rxn04609; conditional)
NADPH + O2 + H+ + Glyceocarpin => 2 H2O + NADP + Glyceollin III (rxn04975; conditional)
NADPH + O2 + H+ + 4-Dimethylallylglycinol => 2 H2O + NADP + Glyceollin (rxn04976; conditional)
DMAPP + (-)-Glycinol => PPi + H+ + 4-Dimethylallylglycinol (rxn05033; conditional)
UDP-glucose + Daidzein <=> UDP + Daidzin (rxn07534; conditional)
Malonyl-CoA + Daidzin => CoA + Malonyldaidzin (rxn07535; conditional)
S-Adenosyl-L-methionine + Daidzein <=> S-Adenosyl-homocysteine + H+ + Isoformononetin (rxn07538; conditional)
UDP-glucose + Formononetin <=> UDP + Ononin (rxn07543; conditional)
Malonyl-CoA + Ononin => CoA + Formononetin 7-O-glucoside-6''-O-malonate (rxn07545; conditional)
NADPH + O2 + H+ + Biochanin A => H2O + NADP + Pratensein (rxn07590; conditional)